1D-myo-inositol 3,4-bisphosphate (Homo sapiens): relations recorded in Recon X
The pairs below are inferred automatically from reactions and complexes. Any citations are for those, not for the pair itself.

1D-myo-inositol 3,4-bisphosphate is produced from 1-phosphatidyl-1D-myo-inositol 3,4,5-trisphosphate(7-) [PMID 7556092]; 1D-myo-inositol 1,3,4-trisphosphate(6-) [PMID 2906139, 8390685].
1D-myo-inositol 3,4-bisphosphate is used to produce 1-phosphatidyl-1D-myo-inositol 3,4,5-trisphosphate(7-) [PMID 7556092]; 1D-myo-inositol 3-phosphate(2-) [PMID 2906139, 7608176, 9295334].
1D-myo-inositol 3,4-bisphosphate reacts with hydrogenphosphate [PMID 7556092].